Pathway figure: Impact of Endoscopic Ultrasound-Guided Tissue Acquisition on Decision-Making in Precision Medicine for Pancreatic Cancer: Beyond Diagnosis
Paper: Impact of Endoscopic Ultrasound-Guided Tissue Acquisition on Decision-Making in Precision Medicine for Pancreatic Cancer: Beyond Diagnosis. Hiroshi Imaoka, et al. Diagnostics (Basel). 2021 Jul;11(7):1195. PMC8307595, F3

Caption: TRK pathway and mechanism of TRK inhibitors. The activation of TRK receptors (TRKA, TRKB, and TRKC) by the binding of the ligand neurotrophin promotes cell survival, proliferation, and differentiation through downstream PLCγ, MAPK, and PI3K pathways. Functional TRK-fusion proteins induce the ligand-independent activation of the tyrosine kinase domain to upregulate downstream cancer-related pathways. TRK inhibitors are tyrosine kinase inhibitors of TRK receptors and inhibit cancer-cell survival and proliferation by suppressing the MAPK pathway.
